Pathway figure: Pathological regulation of the mTOR pathway in neurological disease
Paper: Mammalian Target of Rapamycin (mTOR) Pathways in Neurological Diseases. Michael Wong. Biomed J. ;36(2):10.4103/2319-4170.110365. PMC3880546, F2
Automatic matches of the figure's words to Homo sapiens gene names (unchecked): STRADA, PTEN, TSC1, TSC2, RHEB, EIF4E

Caption: Pathological regulation of the mTOR pathway in neurological disease. Dysregulation of the mTOR pathway has been implicated in the pathophysiology of a variety of different neurological diseases. In some disorders (shown in black boxes), there is convincing evidence of a direct molecular or genetic link between the disease and a specific upstream component of the mTOR pathway, specifically TSC and hamartin/tuberin, polyhydramnios, megalencephaly and symptomatic epilepsy syndrome (PMSE) and STRADα, and glioblastoma and PTEN. In other disorders (shown in gray boxes), the mechanistic link to the mTOR pathway is not as well established, although there is some evidence that traumatic brain injury (TBI), other acquired epilepsies, and fragile X syndrome may involve activation of PI3K/Akt. The least is known about how neurodegenerative disorders, such as Alzheimer’s, Huntington’s, and Parkinson’s disease, affect the mTOR pathway, although downstream effects likely involve regulation of autophagy, clearance of protein aggregates, and neuronal death mechanisms. See legend to for other abbreviations.
